An enzyme

Reaction
  alpha-N-dichloroacetyl-p-aminophenylserinol + reduced acceptor + 2 O2 = chloramphenicol + acceptor + 2 H2O

Reactions in KEGG
  alpha-N-Dichloroacetyl-p-aminophenylserinol + Reduced acceptor + 2 Oxygen <=> Chloramphenicol + Acceptor + 2 H2O (R12674)

Substrates
  alpha-N-dichloroacetyl-p-aminophenylserinol; reduced acceptor; O2

Products
  chloramphenicol; acceptor; H2O

Name of this enzyme: alpha-N-dichloroacetyl-p-aminophenylserinol N-oxygenase
EC 1.14.99.67
Class: Oxidoreductases > Acting on paired donors, with incorporation or reduction of molecular oxygen > Miscellaneous
Systematic name: alpha-N-dichloroacetyl-p-aminophenylserinol,acceptor:oxygen oxidoreductase (N-hydroxylating)
Also called: cmlI (gene name)

Comment
  The enzyme, isolated from the bacterium Streptomyces venezuelae, is involved in the biosynthesis of the antibiotic chloramphenicol. It contains a carboxylate-bridged binuclear non-heme iron cluster. The components of the native electron chain have not been identified, although the immediate donor is likely to be an iron-sulfur protein. The reaction mechanism involves formation of an extremely stable peroxo intermediate that catalyses three individual two-electron oxidations via a hydroxylamine and a nitroso intermediates without releasing the intermediates. cf. EC 1.14.99.68, 4-aminobenzoate N-oxygenase.

Orthologs
  alpha-N-dichloroacetyl-p-aminophenylserinol N-oxygenase (cmlI, K24704)

History
  EC 1.14.99.67 created 2020

References
  Lu H et al. CmlI is an N-oxygenase in the biosynthesis of chloramphenicol. Tetrahedron 68:7651-7654 (2012) PMID:24347692
  Makris TM et al. An unusual peroxo intermediate of the arylamine oxygenase of the chloramphenicol biosynthetic pathway. J Am Chem Soc 137:1608-17 (2015) PMID:25564306
  Komor AJ et al. CmlI N-Oxygenase Catalyzes the Final Three Steps in Chloramphenicol Biosynthesis without Dissociation of Intermediates. Biochemistry 56:4940-4950 (2017) PMID:28823151
